Mir183 (MGI:MGI:2676847)
Organism: Mus musculus
Type: Gene Ontology causal activity model

Annotated activities:
- Mir183 acts causally upstream of or within regulation of gene expression [genetic interaction: PMID 23341629]
- Mir183 acts causally upstream of or within retina development in camera-type eye (results in development of retina) [genetic interaction: PMID 23341629]
- Mir183 acts causally upstream of or within ossification [direct assay: PMID 25751060]
- Mir183 acts causally upstream of or within female sex differentiation [expression pattern: PMID 23946534]
- Mir183 acts causally upstream of or within cellular response to amino acid stimulus (occurs in liver) [direct assay: PMID 20548288]
- Mir183 acts causally upstream of or within sensory perception of sound [expression pattern: PMID 23646144]
- Mir183 acts causally upstream of or within cellular response to leukemia inhibitory factor [expression pattern: PMID 20439489]
- Mir183 acts causally upstream of or within retinal cone cell development [genetic interaction: PMID 23341629]